Relations of Homo sapiens TGFA-IT1 in Comparative Toxicogenomics Database, through Pathway Commons

TGFA-IT1 is affected by Lactic Acid [PMID 30851411].